DCB-SLE1
Mus musculus, Comparative Toxicogenomics Database, MeSH C568335

Interactions in context:
- DCB-SLE1 inhibits the reaction [Lipopolysaccharides results in increased expression of and results in increased secretion of CCL2 protein] (PMID 21677146)
- DCB-SLE1 inhibits the reaction [Lipopolysaccharides results in increased secretion of IFNG protein] (PMID 21677146)
- DCB-SLE1 inhibits the reaction [Lipopolysaccharides results in increased secretion of IL10 protein] (PMID 21677146)
- DCB-SLE1 inhibits the reaction [Lipopolysaccharides results in increased secretion of [IL12A protein binds to IL12B protein]] (PMID 21677146)
- DCB-SLE1 inhibits the reaction [Lipopolysaccharides results in increased expression of IL17A mRNA] (PMID 21677146)
- DCB-SLE1 inhibits the reaction [Lipopolysaccharides results in increased expression of and results in increased secretion of IL18 protein] (PMID 21677146)
- DCB-SLE1 inhibits the reaction [Lipopolysaccharides results in increased expression of IL18 mRNA] (PMID 21677146)
- DCB-SLE1 inhibits the reaction [Lipopolysaccharides results in increased expression of and results in increased secretion of IL6 protein] (PMID 21677146)
- DCB-SLE1 inhibits the reaction [Lipopolysaccharides results in increased expression of IL6 mRNA] (PMID 21677146)
- DCB-SLE1 inhibits the reaction [Lipopolysaccharides results in increased activity of RELA protein] (PMID 21677146)
- DCB-SLE1 inhibits the reaction [Lipopolysaccharides results in increased secretion of TNF protein] (PMID 21677146)
